Salb-GEM: Starch and sucrose metabolism
Organism: Streptomyces albus J1074
7 reactions and 13 genes.
The model file names no subsystems; reactions are grouped by the subsystem or pathway that their identifiers have in BiGG, VMH, KEGG or MetaCyc, so a group may be only a fragment of its pathway.

1. b-glucosidase (cellobiose) (BGLA), EC 3.2.1.21
   Cellobiose + H2O => 2 D-Glucose  (cytoplasm)
   Genes: XNR_0159 or XNR_1973 or XNR_4170 or XNR_4506 or XNR_5608
   Note: Included by getModelFromHomology

2. maltose phosphorylase (MPL), EC 2.4.1.8
   Maltose + Phosphate <=> D-Glucose + beta-D-glucopyranose1-phosphate  (cytoplasm)
   Genes: XNR_1712
   Note: Included for functional fructose metabolism

3. alpha,alpha-trehalose glucohydrolase (TREH), EC 3.2.1.28
   H2O + Trehalose <=> 2 D-Glucose  (cytoplasm)
   Genes: XNR_0954 or XNR_5047
   Note: Additional reactions based on new genes from KEGG

4. alpha-glucosidase (MALT), EC 3.2.1.20
   H2O + Maltose => 2 D-Glucose  (cytoplasm)
   Genes: XNR_1030 or XNR_4647 or XNR_5447
   Note: Included by getModelFromHomology

5. Maltodextrin glucosidase (maltotriose) (MLTG1e), EC 3.2.1.20
   H2O + Maltotriose => D-Glucose + Maltose  (extracellular)
   Genes: XNR_4649
   Note: Included by getModelFromHomology

6. sucrose alpha-glucohydrolase (SAGH), EC 3.2.1.20, 3.2.1.26, 3.2.1.48
   H2O + Sucrose <=> alpha-D-Glucose + beta-D-Fructose  (cytoplasm)
   Genes: XNR_0623
   Note: Additional reactions based on new genes from KEGG

7. Sucrose 6-phosphate fructohydrolase (FFSD), EC 3.2.1.26
   H2O + Sucrose 6-phosphate => D-Fructose + D-Glucose 6-phosphate  (cytoplasm)
   Genes: XNR_0623
   Note: Additional reactions based on new genes from KEGG